Possible Homo sapiens genes, matched automatically to the figure's text: CUX1

Caption: Biosynthetic pathways for PC in eukaryotes and prokaryotes. Eukaryotes and prokaryotes can generate PC by methylating (+CH3) PE by use of Pmt. In addition, eukaryotes synthesize PC by condensing CDP-choline with DAG, while prokaryotes condense choline with CDP-DAG by use of Pcs.
Paper: Pseudomonas aeruginosa Synthesizes Phosphatidylcholine by Use of the Phosphatidylcholine Synthase Pathway. Paula J. Wilderman, et al. J Bacteriol. 2002 Sep;184(17):4792-4799. PMC135270, F1
Pathway figure: Biosynthetic pathways for PC in eukaryotes and prokaryotes
